Wound healing, cellular regeneration and plasticity: the elegans way.
Wound healing, cellular regeneration and plasticity: the elegans way. Laura Vibert, et al. Int J Dev Biol. 2018;62(6-7-8):491-505. PMC6161810, F2

(A) Injury first causes release of calcium (Ca2+) via 1) membrane release (orange), 2) voltage-gated calcium channel opening (EGL-19 (VGCC a1)) causing a bidirectional membrane propagation (orange arrow) of Ca2+ (blue), 3) Activation of Ca2+-dependent Ca2+ release from internal storages leading to transient Ca2+ waves (blue). Ca2+ dependent activation of cAMP and DLK-1 regeneration-dependent pathway lead to three key steps of axon regeneration: 1) growth cone formation, 2) axon extension and guidance and 3) fusion to target when it occurs. (B) Growth cone formation: Increased calcium levels activate 1) production of cAMP and activation of the PKA pathway, 2) the DLK-1 pathway which is also activated by microtubule (MT) disruption after injury. MT-associated proteins, such as the N-terminal EFA-6 factor, polymerisation and depolymerisation factors such as the depolymerizing kinesin-13 family member KLP-7 factor, act downstream DLK-1 whereas the tubulin posttranslational modifiers Patronin PTRN- acts in parallel. The Notch/lin-12 signalling prevents growth cone formation in a cellular-autonomous and DLK-1 independent manner (). Ca2+-dependent activation of apoptotic factors CED3 and CED4 allows maintenance of the distal fragment, via DLK-1 (). (C) Injury triggers relocalisation of key proteins from soma to injured membranes for axon fusion. After injury, 1) u61569 PSR-1 relocalises from mitochondria and nuclei to axon tip (yellow dotted arrow) and axotomy-triggered flipping of the phosphatidylserine lipid (PS) (blue square). TTR-52 (red circle) relocates from PLM axonal soma to both the distal and proximal membrane (red dotted arrow) and could bind exposed PS for fusion. u61570 epithelial fusion failure-1 EFF-1 (green) relocalises from soma to distal tip of the severed membranes (green doted arrow) after injury. PSR-1/PS binding and relocalisation of the secreted PS binding protein TTR-52/transthyretin allowed the recruitment of u61571 apoptotic clearance molecules (NRF-5, CED-7, or CED-6) which are required upstream of EFF-1 for 2) the EFF-1 dependent fusion process of both axonal ends.
